A compound

## Properties
- Formula: C9H16N2O5
- Exact mass: 232.1059
- Mol weight: 232.23

## Reactions
- N2-Succinyl-L-arginine + 2 H2O <=> this compound + CO2 + 2 Ammonia (R04189, EC 3.5.3.23)
- this compound + 2-Oxoglutarate <=> N-Succinyl-L-glutamate 5-semialdehyde + L-Glutamate (R04217, EC 2.6.1.81)
- Carbamoyl phosphate + this compound <=> Orthophosphate + N-Succinyl-L-citrulline (R08937, EC 2.1.3.11)

## Pathways
- Arginine and proline metabolism (map00330)
- Metabolic pathways (map01100)

## Modules
- Arginine succinyltransferase pathway, arginine => glutamate (M00879)

This compound is N2-Succinyl-L-ornithine.
KEGG compound C03415
Also called: (2S)-5-Amino-2-(3-carboxypropanoylamino)pentanoic acid

## Cross-references
- PubChem: 6244
- ChEBI: 27574
- PDB-CCD: SUO[PDBj]
- NIKKAJI: J2.742.381G
